Pathway figure: Illustration of JAK/STAT signaling pathway
Paper: Critically dysregulated signaling pathways and clinical utility of the pathway biomarkers in lymphoid malignancies. Rui-Fang Sun, et al. Chronic Dis Transl Med. 2018 Mar;4(1):29-44. PMC5938286, F3
Text mining of the figure suggests these Homo sapiens genes: SRC, MTOR, MYC, BCL2

Caption: Illustration of JAK/STAT signaling pathway. AKT: v-akt murine thymoma viral oncogene homolog; BCL: B-cell leukemia/lymphoma; CIS: cytokine-induced STAT inhibitor; Erk: extracellular signal-regulated kinase; JAK: Janus kinase; mTOR: mechanistic target of rapamycin; MEK: methyl ethyl ketone; PI3K: phosphoinositide-3-kinase; SHP: Src homology region 2 domain-containing phosphatase; SOCS: suppressor of cytokine signaling; STAT: signal transducer and activator of transcription; VEGF: vascular endothelial growth factor.
